10-(4'-(N-diethylamino)butyl)-2-chlorophenoxazine
Rattus norvegicus, Comparative Toxicogenomics Database, MeSH C553100

Effects on cell and tissue processes:
- 10-(4'-(N-diethylamino)butyl)-2-chlorophenoxazine analog inhibits the reaction [HCRT protein inhibits the reaction [cobaltous chloride results in decreased cell population proliferation]], in Embryonic Structures, Neurons, Cells, Cultured (PMID 24243084)
